CALR (calreticulin)
Signalling relations curated in SPIKE. Organism: Homo sapiens.

- Upstream: NF-Y activates (+) CALR by transcription regulation. See also: Yoshida, H et al. 2000. 20: 6755-6767 [Ceribelli 2006, PMID 16721047]
- Interacts with: HLA-C (IP) [PMID 16189514]; melatonin [PMID 12603316]; H2AX (IP) [PMID 20000738]; PDIA3 (IP) [PMID 10436013, 16189514]; NR3C1 (IP) [PMID 16189514]; CD40 (Y2H) [PMID 17145710, 17353931]; CD1D (IP) [PMID 16189514]; PLAT (IP) [PMID 16189514]; TNFRSF10D (Y2H) [PMID 17145710]; EIF1B (Y2H) [PMID 17145710]; ELF3 (Y2H) [PMID 17145710, 17353931]; EPB41 (Y2H) [PMID 17145710, 17353931]; APP (IP) [PMID 16189514]; TRAF6 (Y2H) [PMID 17145710]; TSHR (IP) [PMID 16189514]; F8 (IP) [PMID 16189514]; AR (IP) [PMID 8107809, 16713569]; MTNR1A (Y2H) [PMID 17145710]; TAP1 (Y2H) [PMID 17145710]; YWHAZ [PMID 15161933]; PAK2 (Y2H) [PMID 17145710]